MNXR205752: reaction in the MetaNetX namespace

Reaction: Peptide-L-Methionine-(S)-S-Oxide (MNXM1563822) + Reduced thioredoxin (MNXM1564115) = Peptide-L-Methionine (MNXM1563823) + Oxidized thioredoxin (MNXM1564114) + H2O (WATER)
Not balanced or not checked.

The same reaction in each source database:
- VMH HMR_9544: Water + Oxidized thioredoxin + Peptide-L-Methionine => Reduced thioredoxin + Peptide-L-Methionine-(S)-S-Oxide
